Reaction: CO2 + O2 + Menaquinol + Gla protein precursor = Gla protein + 2,3-Epoxymenaquinone + H2O
Mass and charge balanced.
Compounds:
- CO2 (MNXM13; chebi:16526), CO2, charge 0, SMILES O=C=O
- O2 (MNXM735438; chebi:15379), O2, charge 0, SMILES O=O
- Menaquinol (MNXM736186; sabiorkM:8175), C21H26O2, charge 0, SMILES CC(C)=CCC/C(C)=C/CC1=C(O)C2=CC=CC=C2C(O)=C1C
- Gla protein precursor (MNXM92342; chebi:5367), C6H8N2O4*2, charge 0, SMILES [*]NC(=O)[C@H](CCC(=O)O)NC([*])=O
- Gla protein (MNXM728977; chebi:5366), C7H8N2O6*2, charge 0, SMILES [*]NC(=O)[C@H](CC(C(=O)O)C(=O)O)NC([*])=O
- 2,3-Epoxymenaquinone (MNXM741738; hmdb:HMDB0060359), C21H24O3, charge 0, SMILES CC(C)=CCC/C(C)=C/CC12OC1(C)C(=O)C1=CC=CC=C1C2=O
- H2O (WATER; mnx:WATER), H2O, charge 0, SMILES [H]O[H]

The same reaction in each source database:
- ModelSEED: H2O + H+ + Gla protein + 2,3-Epoxymenaquinone = O2 + CO2 + Menaquinol + Gla protein precursor

Names: peptidyl-glutamate 4-carboxylase (menaquinone-epoxidizing); R09991; peptidyl-glutamate 4-carboxylase
EC numbers: 4.1.1.90 (peptidyl-glutamate 4-carboxylase)
Source identifiers: ModelSEED rxn16837
MetaNetX MNXR173893
